A KEGG ortholog group

Pathways
  Taste transduction (map04742)
  Carbohydrate digestion and absorption (map04973)

Functional classification
  KEGG Orthology (KO) > Brite Hierarchies > Protein families: signaling and cellular processes > GTP-binding proteins
  GTP-binding proteins > Heterotrimeric G-proteins > Alpha Subunits > Alpha type 1 (Gi/o) [OT]

The ortholog described above: guanine nucleotide-binding protein G(t) subunit alpha 3
KEGG ortholog K19729
Symbol: GNAT3

Genes in model organisms
  Homo sapiens (human): GNAT3
  Mus musculus (house mouse): Gnat3
  Arabidopsis thaliana (thale cress): GP_ALPHA_1
  Rattus norvegicus (rat): Gnat3
  Oryza sativa japonica (Japanese rice): D1

References
  Jang HJ et al. Gut-expressed gustducin and taste receptors regulate secretion of glucagon-like peptide-1. Proc Natl Acad Sci U S A 104:15069-74 (2007) doi:10.1073/pnas.0706890104
  Milligan G and Kostenis E. Heterotrimeric G-proteins: a short history. Br J Pharmacol 147 Suppl 1:S46-55 (2006) doi:10.1038/sj.bjp.0706405
  Wettschureck N and Offermanns S. Mammalian G proteins and their cell type specific functions. Physiol Rev 85:1159-204 (2005) doi:10.1152/physrev.00003.2005
